2-phospho-ligated-tRNA (cpd21917) in ModelSEED biochemistry

formula C10H13O19P4R4, charge -5; SMILES *OP(=O)([O-])OC[C@H]1O[C@@H](*)[C@H](OP(=O)([O-])[O-])[C@@H]1OP(=O)([O-])OC[C@H]1O[C@@H](*)[C@H](O)[C@@H]1OP(=O)([O-])O*

Synonyms: 2'-phospho-[ligated tRNA]; a 2'-phospho-[ligated tRNA]; a tRNA with a 2'-phosphate

MetaCyc 2-phospho-ligated-tRNA

Formed in:
- ATP + Pre-tRNA-3-prime-half-molecules + Pre-tRNA-5-prime-half-molecules <=> PPi + AMP + 2-phospho-ligated-tRNA (rxn22366, EC 6.5.1.-)
- H2O + 2 ATP + Pre-tRNA-3-prime-half-molecules + Pre-tRNA-5-prime-half-molecules <=> ADP + PPi + AMP + 2 H+ + 2-phospho-ligated-tRNA (rxn41314, EC 6.5.1.M3)
- ATP + p-his-tRNAS + Pre-tRNA-5-prime-half-molecules-2P <=> PPi + AMP + 2-phospho-ligated-tRNA (rxn47622)
Consumed in:
- NAD + 2-phospho-ligated-tRNA <=> H2O + Nicotinamide + ADP-ribose 1'',2''-phosphate + tRNAs (rxn17673, EC 2.7.1.160)
- NAD + 2-phospho-ligated-tRNA <=> Nicotinamide + ADP-ribose 1'',2''-phosphate + CPD0-2350 (rxn45091, EC 2.7.1.160)
- NAD + 2-phospho-ligated-tRNA <=> Nicotinamide + ADP-ribose 1'',2''-phosphate + mature-tRNA (rxn49536)